Regulon: PsrA regulon
Organism: Pseudomonas syringae pv. tomato str. DC3000
Source: RegPrecise 3
Regulator type: Transcription factor
Regulation mode: repressor
Size: 11 genes in 8 operons
Method: comparative genomics reconstruction; positions are relative to the first gene's start codon
Biological process: Fatty acid degradation
Effector: Oleate
Regulator family: TetR
Regulator locus tag: PSPTO3508
Regulog: PsrA - Pseudomonadaceae

Regulated operons:
- PSPTO2192. Site: TTTCAAACAAACGTTTTGAC at -68 (score 4.8). Genes: PSPTO2192: Proteinase inhibitor.
- fadB-fadA. Site: AATCAAACGGGCGTATGAAA at -180 (score 5.7). Genes: fadB (PSPTO3517): Enoyl-CoA hydratase (EC 4.2.1.17); fadA (PSPTO3516): 3-ketoacyl-CoA thiolase (EC 2.3.1.16).
- acdH1. Site: TTTCAAACACCTGTTTGACC at -113 (score 5.6). Genes: acdH1 (PSPTO0500): probable acyl-CoA dehydrogenase.
- etfB-etfA. Site: ATACAAACGTTTGTTTGAAT at -373 (score 5.6). Genes: etfB (PSPTO2185): Electron transfer flavoprotein, beta subunit; etfA (PSPTO2186): Electron transfer flavoprotein, alpha subunit.
- psrA. Site: TTTCAAACGTTCGTTTGTTA at -31 (score 5.6). Genes: psrA (PSPTO3508): Predicted transcriptional regulator for fatty acid degradation PsrA, TetR family.
- PSPTO2726-scp. Site: TTTCAAACGAGCGTATGTTT at -89 (score 5.8). Genes: PSPTO2726: Phosphoglycerate mutase family protein; scp (PSPTO2725): Sterol-binding domain protein.
- algQ. Site: TATTAAACGCTTGTATGAAC at -180 (score 5.3). Genes: algQ (PSPTO0134): Regulator of RNA polymerase sigma(70) subunit, Rsd/AlgQ.
- rpoS. Site: CCTCAAACGGCAGTTTGAAT at -427 (score 4.8). Genes: rpoS (PSPTO1565): RNA polymerase sigma factor RpoS.
